Coro1c: innate immunity interactions
Curated in InnateDB. Organism: Mus musculus.

- Eed interacts with Coro1c (physical association). coimmunoprecipitation, stem cell, embryo, PMID 24457600; affinity chromatography technology, PMID 24457600